eicosatetraenoate (cpd25049) in ModelSEED biochemistry

formula C20H31O2, charge -1, mass 304.0; SMILES CC/C=C\C/C=C\C/C=C\C/C=C\CCCCCCC(=O)[O-]; InChIKey HQPCSDADVLFHHO-LTKCOYKYSA-M

Synonyms: (8Z,11Z,14Z,17Z)-eicosatetraenoate; (8Z,11Z,14Z,17Z)-eicosatetraenoic acid; (8Z,11Z,14Z,17Z)-icosa-8,11,14,17-tetraenoate; Eicosatetraenoic_acid; eicosatetraenoic acid; icosatetraenoate

MetaCyc CPD-8121

Formed in:
- O2 + ETA + Donor-H2 <=> 2 H2O + Acceptor + eicosatetraenoate (rxn23187)
- H2O + NADP + eicosanal <=> NADPH + 10 H+ + eicosatetraenoate (rxn36546, EC 1.2.1.5)
- H2O + NAD + eicosanal <=> NADH + 10 H+ + eicosatetraenoate (rxn36547, EC 1.2.1.5)
Consumed in:
- eicosatetraenoate => Stearidonic acid (rxn24840)
- O2 + eicosatetraenoate + Donor-H2 <=> 2 H2O + Eicosapentaenoic acid + Acceptor (rxn24842, EC 1.14.19.-)
- NADPH + eicosatetraenoate => H2O + NADP + Abietal (rxn36576, EC 1.2.1.5)
- NADH + eicosatetraenoate => H2O + NAD + Abietal (rxn36577, EC 1.2.1.5)
- NADPH + eicosatetraenoate => H2O + NADP + levopimaradienal (rxn36578, EC 1.2.1.5)
- NADH + eicosatetraenoate => H2O + NAD + levopimaradienal (rxn36579, EC 1.2.1.5)
- NADPH + eicosatetraenoate => H2O + NADP + neoabietadienal (rxn36580, EC 1.2.1.5)
- NADH + eicosatetraenoate => H2O + NAD + neoabietadienal (rxn36581, EC 1.2.1.5)
- NADPH + eicosatetraenoate => H2O + NADP + Palustradienal (rxn36582, EC 1.2.1.5)
- NADH + eicosatetraenoate => H2O + NAD + Palustradienal (rxn36583, EC 1.2.1.5)
- NADPH + eicosatetraenoate => H2O + NADP + 2 H+ + dehydroabietadienal (rxn36584, EC 1.2.1.5)
- NADH + eicosatetraenoate => H2O + NAD + 2 H+ + dehydroabietadienal (rxn36585, EC 1.2.1.5)
- NADPH + eicosatetraenoate => H2O + NADP + Isopimaradienal (rxn36586, EC 1.2.1.5)
- NADH + eicosatetraenoate => H2O + NAD + Isopimaradienal (rxn36587, EC 1.2.1.5)